esr1, estrogen receptor 1 (Danio rerio)
=======================================

Lipid-related gene in the LIPID MAPS Proteome Database (LMP011524). Gene ID 259252. UniProt P57717.

Synonyms: ESR; ER[a]; NR3A1; eralpha; zfER[a]
Alternate names: estrogen receptor; ER; ER-alpha; estradiol receptor; estrogen receptor alpha; nuclear receptor subfamily 3 group A member 1
Function: The steroid hormones and their receptors are involved in the regulation of eukaryotic gene expression and affect cellular proliferation and differentiation in target tissues.
Similarity: Belongs to the nuclear hormone receptor family. NR3 subfamily. {ECO:0000305}.
Similarity: Contains 1 nuclear receptor DNA-binding domain. {ECO:0000255 PROSITE-ProRule:PRU00407}.
Subcellular Location: Nucleus.
Subunit: Binds DNA as a homodimer. Can form a heterodimer with ER- beta (By similarity). {ECO:0000250}.
GO function: estrogen receptor activity (IEA); sequence-specific DNA binding (IEA); sequence-specific DNA binding transcription factor activity (IEA); steroid binding (IEA); zinc ion binding (IEA)
GO process: transcription, DNA-templated (IEA)
GO component: nucleus (ISS)
Domains: Nuclear hormone receptor, ligand-binding; Nuclear hormone receptor, ligand-binding, core; Oestrogen receptor; Oestrogen receptor/oestrogen-related receptor; Steroid hormone receptor; Zinc finger, NHR/GATA-type; Zinc finger, nuclear hormone receptor-type